Complex: Gon4l-Hdac1-Sin3a-Yy1 complex
Organism: Mus musculus
Source: CORUM 5.0

Subunits:
Gon4l
Hdac1
Sin3a
Yy1